Caption: Proposed mechanisms of HERV-K expression and stemness in neurons. Exogenous HERV-K env mediates stemness by binding to CD98HC, which regulates mTOR-LPCAT1 pathway. Additionally, increased HERV-K (HML-2) expression increases NRTK3, after which a decrease in neuronal marker MAP2 is observed, promoting an undifferentiated state. Finally, in AT/RT cells, loss of transcription factor SMARCB1 allows binding of C-MYC to HERV-K LTR, promoting features characteristic of pluripotency and proliferation. Made with Biorendr.com (accessed on 29 June 2022).
Paper: The Role of HERV-K in Cancer Stemness. Sarah R. Rivas, et al. Viruses. 2022 Sep;14(9):2019. PMC9504571, F2
Pathway figure: HERV-K in Cancer Stemness
